Drug group: Pipamperone
KEGG drug group DG00889

Class
  Neuropsychiatric agent
  DG01478  Dopamine antagonist
  DG01474  Dopamine D2-receptor antagonist
  DG03200  Antipsychotic agent
  DG01940  Butyrophenone derivative

Members
  D02622  Pipamperone (USAN/INN)
  D01482  Pipamperone hydrochloride (JAN)  <JP>

Comment
  ATC code: N05AD05
